Pathway figure: Pharmacodynamic and differential gene expression analysis of PPAR A/D agonist GFT505 in CDAHFD-induced NASH model
Paper: The pharmacodynamic and differential gene expression analysis of PPAR α/δ agonist GFT505 in CDAHFD-induced NASH model. Linfu Liu, et al. PLoS One. 2020;15(12):e0243911. PMC7743980, F4

Caption: (A) The differentially expressed genes in GFT505 (30mpk) group, compared with vehicle group. Red dots represent up-regulated DEGs, the green dots represent down-regulated DEGs, and blue dots represent non-DEGs. A total of 7571 unigenes were identified as DEGs (p < 0.005 and log2 [fold change] > 1) between treatment and vehicle group. (B) KEGG enrichment analysis of DEGs. Top 20 significantly enriched KEGG pathway. (C) DEGs enriched in “PPAR Signaling pathway”. (D), DEGs enriched in “ECM-Receptor interaction”. Vehicle and GFT505 group: CDAHFD diet. DEGs, Differentially Expressed Genes; KEGG, Kyoto Encyclopedia of Genes and Genomes; ECM, Extracellular matrix.
